MNXR103568: RE1905

Reaction: 9-cis-retinal (MNXM1364169) + H(+) (MNXM1) + O2 (MNXM735438) + NADPH (MNXM738702) = 4-OH-9-cis-retinal (MNXM164317) + NADP(+) (MNXM5) + H2O (WATER)
Mass and charge balanced.

The same reaction in each source database:
- BiGG RE1905R (RE1905): H2O H2O + Nicotinamide adenine dinucleotide phosphate + 4-OH-9-cis-retinal = H+ + Nicotinamide adenine dinucleotide phosphate - reduced + O2 O2 + Cis-9-retinal
- VMH HMR_6653: O2 + h + Nicotinamide adenine dinucleotide phosphate - reduced + all-trans-retinal => Water + Nicotinamide adenine dinucleotide phosphate + 4-OH-9-cis-retinal
- VMH RE1905R: O2 + h + Nicotinamide adenine dinucleotide phosphate - reduced + all-trans-retinal => Water + Nicotinamide adenine dinucleotide phosphate + 4-OH-9-cis-retinal
